3-oxooctanoyl-CoA (Homo sapiens): relations recorded in Recon X
Pathway Commons derived these pairs by rule from the database's reactions. Any PMIDs belong to those reactions, and may not test the pair.

3-oxooctanoyl-CoA is produced from (S)-3-hydroxyoctanoyl-CoA [PMID 1550553, 1651711, 7150615, 8188243, 8687463, 9553139 and 2 more].
3-oxooctanoyl-CoA is used to produce acetyl-CoA(4-) [PMID 1121274, 1550553, 1679347, 3194209, 6378901, 8241273]; hexanoyl-CoA [PMID 1121274, 1679347, 3194209, 6378901, 8241273].
3-oxooctanoyl-CoA reacts with coenzyme A(4-) [PMID 1121274, 1550553, 1679347, 3194209, 6378901, 8241273].